STRAP Acts as a Scaffolding Protein in Controlling the TLR2/4 Signaling Pathway
STRAP Acts as a Scaffolding Protein in Controlling the TLR2/4 Signaling Pathway. Hyunbin D. Huh, et al. Sci Rep. 2016;6:38849. PMC5146969, F6

Following TLR stimulation, STRAP interacts with signaling regulators (TAK1, IKKα, and p65) as a scaffold protein in the early phase, and enters the nucleus in the late phase of TLR signaling to activate NF-κB-dependent genes.

Possible Homo sapiens genes, matched automatically to the figure's text: NR2C2, STRAP, CHUK
